pimaric acid
Rattus norvegicus, Comparative Toxicogenomics Database, MeSH C008911

Interactions in context:
- KCNMA1 mRNA affects the susceptibility to pimaric acid (PMID 19247476)
